Accumulation, Triglyceride leads to Increase, DGAT1
Key event relationship 3548, AOP-Wiki
Upstream event: Accumulation, Triglyceride
Downstream event: Increase, DGAT1

Part of:
- Mineralocorticoid Receptor Activation Leading to Increased Body Mass Index (AOP 580)